Pathway figure: Mechanism by which PFME promotes lung carcinogenesis
Paper: Reprogrammed Fibrotic Niche Fuels Lung Cancer Initiation and Reciprocal Remodeling. Zhufeng Hu, et al. Int J Biol Sci. 2026;22(4). PMC12905585, F4

Caption: Schematic diagram of the mechanism by which PFME promotes lung carcinogenesis. Chronic inflammation, as a core pathological feature of PF, induces genomic instability through multidimensional mechanisms, providing a critical driving force for the malignant transformation of lung epithelial cells. ECM remodeling increases matrix stiffness, activates mechanical signaling, and reprograms glucose metabolic pathways in tumor cells, thereby promoting malignant progression, drug resistance, and metastasis of cancer. The formation of an immunosuppressive microenvironment exerts a significant impact on the malignant progression of cancer. The aberrant expression of Tregs, M2-type macrophages, and the immune checkpoint PD-1/PD-L1 in PFME contributes to the formation of an immunosuppressive microenvironment, influencing cancer progression. ATII lung stem cells exhibit active Wnt signaling and form a Wnt signaling niche. The Wnt niche drives the proliferative potential and disease progression of lung adenocarcinoma. Copyrighted from the BioRender platform
